TXNL4A mutation
KEGG variant 10907v1, Homo sapiens
Type: Loss of function
Gene: TXNL4A  thioredoxin-like protein 4A isoform 1

Variations
* mutations; OmimVar: 611595

Networks
* Spliceosome (nt06547)

Diseases
* Burn-McKeown syndrome (H01839)

References
* Wieczorek D et al. Compound heterozygosity of low-frequency promoter deletions and rare loss-of-function mutations in TXNL4A causes Burn-McKeown syndrome. Am J Hum Genet 95:698-707 (2014) doi:10.1016/j.ajhg.2014.10.014
